1,4-bis(2-(3,5-dichloropyridyloxy))benzene
Rattus norvegicus, Comparative Toxicogenomics Database, MeSH C028474

1,4-bis(2-(3,5-dichloropyridyloxy))benzene results in increased expression of mRNA:
- Cyp2b1 (PMID 20566336)

1,4-bis(2-(3,5-dichloropyridyloxy))benzene results in decreased activity of protein:
- Slc19a1 (PMID 17482559)

Interactions in context:
- 1,4-bis(2-(3,5-dichloropyridyloxy))benzene inhibits the reaction [SLC19A1 protein results in increased uptake of Methotrexate] (PMID 17482559)
- bisindolylmaleimide inhibits the reaction [1,4-bis(2-(3,5-dichloropyridyloxy))benzene inhibits the reaction [SLC19A1 protein results in increased uptake of Methotrexate]] (PMID 17482559)
